Reaction: 4,6-Dideoxy-4-oxo-dTDP-D-glucose <-> dTDP-4-dehydro-beta-L-rhamnose (SABIO-RK)
Pathways: Biosynthesis of nucleotide sugars; Biosynthesis of secondary metabolites; Metabolic pathways; O-Antigen nucleotide sugar biosynthesis; Polyketide sugar unit biosynthesis; Streptomycin biosynthesis
KEGG Reaction: R06514